Organism: Bos taurus
Type: enzyme
General function: Secondary metabolites biosynthesis, transport and catabolism

## Associated metabolites
Heme

Protein: Cytochrome P450, family 4, subfamily F, polypeptide 2 (gene CYP4F2, UniProt Q3ZCL1, BMDBP01553)